Transport systems of one family in the Transporter Classification Database (Recognized transporters of unknown biochemical mechanism).

has been moved to 2.A.109.1.1
Substrates: gentamycin

has been moved to 2.A.109.1.2
Substrates: gentamycin

has been moved to 2.A.109.1.3

has been moved to 2.A.109.1.4

has been moved to 2.A.109.1.5

The entry described above is The Putative Tmie Gentamiein Uptake Mechanosensitive Channel (Tmie) Family (TC 9.A.30).